Automatic matches of the figure's words to Homo sapiens gene names (unchecked): IDO1

Caption: IFN-γ-tryptophan-kynurenine and indole pathways. IFN-γ induces IDO1 levels, which catabolizes tryptophan through the kynurenine pathway. Tryptophan depletion and high levels of kynurenine down-regulates IFN-γ activity. Chlamydial tryptophan synthase gene (trpBA) converts available indole back to tryptophan, as well as other vaginal tract bacterial trpBA. Indole-producing bacteria can synthesis indole from tryptophan using tnaA gene. Tryptophan can be accumulated in the epithelial cell in many ways, such as through diet, cell degradation and microbial source.
Paper: Dysbiosis of the Vaginal Microbiota and Higher Vaginal Kynurenine/Tryptophan Ratio Reveals an Association with Chlamydia trachomatis Genital Infections. Noa Ziklo, et al. Front Cell Infect Microbiol. 2018;8:1. PMC5778109, F1
Pathway figure: IFN-Gamma-tryptophan-kynurenine and indole pathways
